Regulator: PAFAH1B1
Type: protein
Organism: Homo sapiens
Identifier: P43034
Protein name: Platelet-activating factor acetylhydrolase IB subunit beta

Targets:
1. PAFAH1B1 up-regulates Cerebral_cortex_development (phenotype) (indirect). PMID 23973156
2. PAFAH1B1 up-regulates Neuron_migration (phenotype) (indirect). PMID 20133715
3. PAFAH1B1 up-regulates the activity of CLIP1 by binding. PMID 11940666
4. PAFAH1B1 up-regulates the activity of DYNC1H1 by binding. PMID 11163259
5. PAFAH1B1 up-regulates the activity of NDEL1 by binding. PMID 11163259